Reaction: H2O + Factor X <-> Factor Xa (SABIO-RK)

Bos taurus: coagulation factor IXa (EC 3.4.21.22), F8 (B9X245), F9 (P00741), F10 (P00743). Source: The role of phospholipid and factor VIIIa in the activation of bovine factor X (PMID 6782101).
  Factor X => Factor Xa; activated by Ca2+, Phospholipid, Factor VIIIa; rate law Michaelis-Menten; pH 7.9, 37 °C; concentration(Factor X) 5e-09 to 1e-07 M, Km(Factor X) 1.8e-08 M, concentration(Phospholipid) 1e-05 M, Vmax 3.45 mol s^-1 mol^-1, concentration(Ca2+) 0.0075 M, concentration(unknown compound) 3.4e-12 M, concentration(Factor VIIIa) 3.333e-05 katal l^-1
  Factor X => Factor Xa; activated by Ca2+, Phospholipid, Factor VIIIa; rate law Michaelis-Menten; pH 7.9, 37 °C; concentration(Factor VIIIa) 6.667e-05 katal l^-1, concentration(unknown compound) 3.4e-12 M, Km(Factor X) 2.2e-08 M, concentration(Phospholipid) 1e-05 M, concentration(Ca2+) 0.0075 M, Vmax 5.15 mol s^-1 mol^-1, concentration(Factor X) 5e-09 to 1e-07 M
  Factor X => Factor Xa; activated by Factor VIIIa, Ca2+, Phospholipid; rate law Michaelis-Menten; pH 7.9, 37 °C; concentration(unknown compound) 3.4e-12 M, concentration(Factor VIIIa) 0.0001333 katal l^-1, concentration(Phospholipid) 1e-05 M, Km(Factor X) 3.6e-08 M, concentration(Ca2+) 0.0075 M, concentration(Factor X) 5e-09 to 1e-07 M, Vmax 8.283 mol s^-1 mol^-1
  Factor X => Factor Xa; activated by Phospholipid, Ca2+, Factor VIIIa; rate law Michaelis-Menten; pH 7.9, 37 °C; Km(Factor X) 2.4e-08 M, Vmax 3.3 mol s^-1 mol^-1, concentration(Phospholipid) 5e-06 M, concentration(Factor VIIIa) 0.0001333 katal l^-1, concentration(Ca2+) 0.0075 M, concentration(unknown compound) 3.4e-12 M, concentration(Factor X) 5e-09 to 1e-07 M
Bos taurus: coagulation factor IXa (EC 3.4.21.22), F8 (B9X245), F10 (P00743), F9 (P00741). Source: The role of phospholipid and factor VIIIa in the activation of bovine factor X (PMID 6782101).
  Factor X => Factor Xa; activated by Ca2+, Factor VIIIa, Phospholipid; rate law Michaelis-Menten; pH 7.9, 37 °C; Km(Factor X) 6.3e-08 M, concentration(unknown compound) 3.4e-12 M, concentration(Phospholipid) 1e-05 M, concentration(Ca2+) 0.0075 M, Vmax 8.333 mol s^-1 mol^-1, concentration(Factor X) 5e-09 to 1e-07 M, concentration(Factor VIIIa) 0.0001833 katal l^-1
Bos taurus: coagulation factor IXa (EC 3.4.21.22), F9 (P00741), F8 (B9X245), F10 (P00743). Source: The role of phospholipid and factor VIIIa in the activation of bovine factor X (PMID 6782101).
  Factor X => Factor Xa; activated by Factor VIIIa, Phospholipid, Ca2+; rate law Michaelis-Menten; pH 7.9, 37 °C; concentration(Factor X) 5e-09 to 1e-07 M, concentration(Phospholipid) 2.5e-05 M, Vmax 7.267 mol s^-1 mol^-1, Km(Factor X) 8.3e-08 M, concentration(unknown compound) 3.4e-12 M, concentration(Ca2+) 0.0075 M, concentration(Factor VIIIa) 0.0001333 katal l^-1
Bos taurus: coagulation factor IXa (EC 3.4.21.22), F9 (P00741), F10 (P00743). Source: The role of phospholipid and factor VIIIa in the activation of bovine factor X (PMID 6782101).
  Factor X => Factor Xa; activated by Phospholipid, Ca2+; rate law Michaelis-Menten; pH 7.9, 37 °C; concentration(Ca2+) 0.01 M, concentration(Factor X) 5e-08 to 0.0001 M, Vmax 9.65e-05 mol s^-1 mol^-1, concentration(unknown compound) 1.09e-08 M, concentration(Phospholipid) 2e-05 M, Km(Factor X) 1.39e-07 M
  Factor X => Factor Xa; activated by Phospholipid, Ca2+; rate law Michaelis-Menten; pH 7.9, 37 °C; Km(Factor X) 3.63e-07 M, concentration(Factor X) 5e-08 to 0.0001 M, Vmax 0.0003767 mol s^-1 mol^-1, concentration(unknown compound) 1.09e-08 M, concentration(Phospholipid) 5e-05 M, concentration(Ca2+) 0.01 M
  Factor X => Factor Xa; activated by Phospholipid, Ca2+; rate law Michaelis-Menten; pH 7.9, 37 °C; Km(Factor X) 5.25e-07 M, concentration(Phospholipid) 0.0001 M, Vmax 0.000385 mol s^-1 mol^-1, concentration(Factor X) 5e-08 to 0.0001 M, concentration(unknown compound) 1.09e-08 M, concentration(Ca2+) 0.01 M
  Factor X => Factor Xa; activated by Ca2+, Phospholipid; rate law Michaelis-Menten; pH 7.9, 37 °C; Km(Factor X) 8.22e-07 M, concentration(Phospholipid) 0.00015 M, concentration(unknown compound) 1.09e-08 M, Vmax 0.0004917 mol s^-1 mol^-1, concentration(Factor X) 5e-08 to 0.0001 M, concentration(Ca2+) 0.01 M
  Factor X => Factor Xa; activated by Ca2+, Phospholipid; rate law Michaelis-Menten; pH 7.9, 37 °C; concentration(Ca2+) 0.01 M, Km(Factor X) 1.83e-06 M, concentration(unknown compound) 1.09e-08 M, concentration(Factor X) 5e-08 to 0.0001 M, Vmax 0.00079 mol s^-1 mol^-1, concentration(Phospholipid) 0.0002 M
  Factor X => Factor Xa; activated by Phospholipid, Ca2+; rate law Michaelis-Menten; pH 7.9, 37 °C; concentration(Phospholipid) 0.0003 M, concentration(Factor X) 5e-08 to 0.0001 M, Vmax 0.0007283 mol s^-1 mol^-1, concentration(Ca2+) 0.01 M, concentration(unknown compound) 1.09e-08 M, Km(Factor X) 1.76e-06 M
Bos taurus: coagulation factor IXa (EC 3.4.21.22), F9 (P00741), F10 (P00743), F8 (B9X245). Source: The role of phospholipid and factor VIIIa in the activation of bovine factor X (PMID 6782101).
  Factor X => Factor Xa; activated by Factor VIIIa, Ca2+, Phospholipid; rate law Michaelis-Menten; pH 7.9, 37 °C; concentration(Ca2+) 0.0075 M, Vmax 7.317 mol s^-1 mol^-1, concentration(Factor VIIIa) 0.0001333 katal l^-1, concentration(unknown compound) 3.4e-12 M, concentration(Phospholipid) 1e-05 M, concentration(Factor X) 5e-09 to 1e-07 M, Km(Factor X) 4.5e-08 M
Bos taurus: coagulation factor IXa (EC 3.4.21.22), F10 (P00743), F9 (P00741). Source: The role of phospholipid and factor VIIIa in the activation of bovine factor X (PMID 6782101).
  Factor X => Factor Xa; rate law Michaelis-Menten; pH 7.9, 37 °C; concentration(unknown compound) 1.1e-06 M, Vmax 3.667e-05 mol s^-1 mol^-1, Km(Factor X) 0.000299 M, concentration(Factor X) 5e-05 to 0.0002 M
  Factor X => Factor Xa; activated by Ca2+; rate law Michaelis-Menten; pH 7.9, 37 °C; concentration(Factor X) 1.5e-05 to 0.00025 M, Vmax 0.000175 mol s^-1 mol^-1, concentration(unknown compound) 1.1e-06 M, Km(Factor X) 0.000181 M, concentration(Ca2+) 0.01 M
  Factor X => Factor Xa; activated by Ca2+, Phospholipid; rate law Michaelis-Menten; pH 7.9, 37 °C; concentration(Ca2+) 0.01 M, concentration(Factor X) 5e-08 to 0.0001 M, Vmax 4.117e-05 mol s^-1 mol^-1, Km(Factor X) 5.8e-08 M, concentration(Phospholipid) 1e-05 M, concentration(unknown compound) 1.09e-08 M
  Factor X => Factor Xa; activated by Ca2+, Phospholipid; rate law Michaelis-Menten; pH 7.9, 37 °C; concentration(Factor X) 5e-08 to 0.0001 M, concentration(Phospholipid) 7.5e-05 M, Vmax 0.000365 mol s^-1 mol^-1, concentration(unknown compound) 1.09e-08 M, concentration(Ca2+) 0.01 M, Km(Factor X) 4.09e-07 M
Homo sapiens: coagulation factor VIIa (EC 3.4.21.21), F7 (P08709), F10 (P00742). Source: Carbohydrate residues modulate the activation of coagulation factor X (PMID 8428982).
  Factor X => Factor Xa; activated by Ca2+; rate law Michaelis-Menten; 37 °C; Km(Factor X) 4.22e-07 ± 2.6e-08 M, kcat 0.8667 ± 0.3167 s^-1
Homo sapiens: coagulation factor IXa (EC 3.4.21.22).
  Factor X + H2O => Factor Xa; pH 7.4, 37 °C; concentration(Factor VIIIa) 3e-09 M, concentration(unknown compound) 3.3e-11 M, concentration(Factor X) 0 to 1e-07 M, concentration(224AE3) 3.3e-11 M, Km(Factor X) 3.1e-08 ± 4e-09 M, kcat 3.367 ± 0.6667 s^-1
  H2O + Factor X => Factor Xa; pH 7.4, 37 °C; concentration(Factor VIIIa) 3e-09 M, kcat 1.217 ± 0.08333 s^-1, concentration(Factor X) 0 to 1e-07 M, concentration(unknown compound) 3.3e-11 M, Km(Factor X) 2.9e-08 ± 5e-09 M, concentration(224AE3) 1e-09 M
Homo sapiens: coagulation factor IXa (EC 3.4.21.22), F9 (P00740). Source: An antibody specific for coagulation factor IX enhances the activity of the intrinsic factor X-activating complex (PMID 15265864).
  H2O + Factor X => Factor Xa; tissue blood; cofactor Factor VIIIa
  Factor X + H2O => Factor Xa; tissue blood; activated by 224AE3; cofactor Factor VIIIa
  H2O + Factor X => Factor Xa; tissue blood; cofactor Factor VIIIa; pH 7.4, 37 °C; concentration(Factor VIIIa) 6e-09 M, concentration(unknown compound) 3.3e-11 M, concentration(Factor X) 0 to 1e-07 M, Km(Factor X) 2.6e-08 ± 3e-09 M, kcat 1.267 ± 0.1667 s^-1
Homo sapiens: coagulation factor IXa (EC 3.4.21.22), F9 (P00740), F8 (P00451), F10 (P00742). Source: Carbohydrate residues modulate the activation of coagulation factor X (PMID 8428982).
  Factor X => Factor Xa; activated by Ca2+, Phospholipid; rate law Michaelis-Menten; 37 °C; Km(Factor X) 1.13e-07 ± 3e-08 M, kcat 1.717 ± 0.8167 s^-1